UDP-alpha-D-xylose biosynthesis
Source: HumanCyc, through Pathway Commons. Organism: Homo sapiens.
Genes (2): UGDH, UXS1
Small molecules (3): UDP-alpha-D-glucose(2-); UDP-alpha-D-glucuronate(3-); UDP-alpha-D-xylose(2-)
Pathway Commons derived these pairs by rule from the database's reactions. Any PMIDs belong to those reactions, and may not test the pair.

Network:
UGDH catalyses a step that precedes the step catalysed by UXS1.
UDP-alpha-D-glucuronate(3-) is consumed under control of UXS1 [PMID 4293108, 8496172, 11877387].
UDP-alpha-D-glucose(2-) is consumed under control of UGDH.
UDP-alpha-D-glucuronate(3-) is used to produce UDP-alpha-D-xylose(2-) [PMID 4293108, 8496172, 11877387].
UDP-alpha-D-glucose(2-) is used to produce UDP-alpha-D-glucuronate(3-).
UGDH controls production of UDP-alpha-D-glucuronate(3-) [PMID 9296457, 9737970, 15044486].
UXS1 controls production of UDP-alpha-D-xylose(2-) [PMID 4293108, 8496172, 11877387].